6-hydroxy-perillate (cpd23427) in ModelSEED biochemistry

formula C10H15O3, charge -1, mass 184.0; SMILES C=C(C)C1CCC(C(=O)[O-])C(O)C1; InChIKey MYINPIFJBYJQKQ-UHFFFAOYSA-M

MetaCyc CPD-12444

Formed in:
- H2O + NADP + 8-Oxogeranial => NADPH + 6-hydroxy-perillate (rxn36438, EC 1.2.1.5)
- H2O + NAD + 8-Oxogeranial => NADH + 6-hydroxy-perillate (rxn36439, EC 1.2.1.5)
Consumed in:
- 6-hydroxy-perillate => H2O + Perillic acid (rxn21847)